MntR regulon
Streptococcus dysgalactiae subsp. equisimilis GGS_124, RegPrecise 3

Biological process: Manganese homeostasis
Effector: Manganese ion, (Mn2+)
Regulator family: DtxR
Regulator locus tag: SDEG_0487
Regulog: MntR - Streptococcaceae
Regulator type: Transcription factor
Regulation mode: repressor
Size: 5 genes in 3 operons
Method: comparative genomics reconstruction; positions are relative to the first gene's start codon

Regulated operons:
Operon SPy1434
  Site: ATAATTAATATATCTTAAAGAT at -54 (score 5)
  SPy1434 (SDEG_1473): Predicted cation transporting ATPase (EC 3.6.3.3)
Operon mntR
  Site: TTAATTAAGTATAGTTAAATAT at -116 (score 6)
  mntR (SDEG_0487): Manganese homeostasis transcriptional regulator MntR, DtxR family
Operon mntA-mntB-mntC
  Site: ATATTTAACTATACTTAATTAA at -51 (score 6.1)
  mntA (SDEG_0488): Manganese ABC transporter, substrate-binding protein
  mntB (SDEG_0489): Manganese ABC transporter, ATP-binding protein
  mntC (SDEG_0490): Manganese ABC transporter, permease protein
